Organism: Homo sapiens

Regulation collected from pathway and interaction resources:
1. FOXP3 (Forkhead box protein P3) regulates transcription of [this gene product] [HTRIdb; PMID 20554955]
2. Binding partners, no direction known: BYSL [HuRI, InnateDB, IntAct; PMID 25416956, 21516116, 27107012, 32296183]; CAVIN3 [HINT, HuRI, IntAct; PMID 33961781, 25416956, 32296183]; CDK2AP1 [HINT, HuRI, IntAct; PMID 33961781, 21516116, 25416956, 32296183]; HGS [HuRI, IntAct; PMID 25416956, 32296183]; HTT [IntAct, Lit-BM-17; PMID 23275563, 32814053]; LNX1 [HuRI, IntAct; PMID 25416956, 29892012, 32296183]; MORF4L1 [DIP, HINT, HPRD, HuRI, IntAct, SPIKE; PMID 16407074, 30217970, 33961781, 16189514, 21516116, 25416956, 27107012, 32296183]; MORF4L2 [HINT, HuRI, IntAct; PMID 33961781, 25416956, 32296183]; MRFAP1 [HINT, HuRI, IntAct; PMID 33961781, 25416956, 32296183]; PIH1D2 [HuRI, IntAct; PMID 25416956, 32296183]; SDCBP [HuRI, IntAct; PMID 25416956, 32296183]; SMU1 [HINT, HuRI, IntAct; PMID 33961781, 21516116, 25416956, 32296183]; TSNAX [HPRD, SPIKE; PMID 16189514]; TXN2 [HuRI, IntAct; PMID 25416956, 32296183]; UBTD1 [HuRI, IntAct; PMID 25416956, 32296183]

Intercellular roles and location: intracellular

Target: MRFAP1L1
Identifier: Q96HT8
Protein name: MORF4 family-associated protein 1-like 1